MNXR193635: reaction in the MetaNetX namespace

Reaction: UDP + alpha-D-Gal-(1->4)-alpha-Neu5Ac-(2->3)-beta-D-galactosyl-(1->3)-N-acetyl-alpha-D-galactosaminyl-PP-Und + H(+) = UDP-alpha-D-galactose + alpha-Neu5Ac-(2->3)-beta-D-Gal-(1->3)-alpha-D-GalNAc-PP-Und
Mass and charge balanced.
Compounds:
- UDP (MNXM1102128; chebi:58223), C9H11N2O12P2, charge -3, SMILES O=C1C=CN([C@@H]2O[C@H](COP(=O)([O-])OP(=O)([O-])[O-])[C@@H](O)[C@H]2O)C(=O)N1
- alpha-D-Gal-(1->4)-alpha-Neu5Ac-(2->3)-beta-D-galactosyl-(1->3)-N-acetyl-alpha-D-galactosaminyl-PP-Und (MNXM1132561; metacycM:CPD-23826), C86H139N2O30P2, charge -3, SMILES CC(=O)N[C@H]1[C@@H](OP(=O)([O-])OP(=O)([O-])OC/C=C(/C)CC/C=C(/C)CC/C=C(/C)CC/C=C(/C)CC/C=C(/C)CC/C=C(/C)CC/C=C(/C)CC/C=C(/C)CC/C=C(\C)CC/C=C(\C)CCC=C(C)C)O[C@H](CO)[C@H](O)[C@@H]1O[C@@H]1O[C@H](CO)[C@H](O)[C@H](O[C@]2(C(=O)[O-])C[C@H](O[C@H]3O[C@H](CO)[C@H](O)[C@H](O)[C@H]3O)[C@@H](NC(C)=O)[C@H]([C@H](O)[C@H](O)CO)O2)[C@H]1O
- H(+) (MNXM1; mnx:PROTON), H, charge 1, SMILES [H+]
- UDP-alpha-D-galactose (MNXM1104754; chebi:66914), C15H22N2O17P2, charge -2, SMILES O=C1C=CN([C@@H]2O[C@H](COP(=O)([O-])OP(=O)([O-])O[C@H]3O[C@H](CO)[C@H](O)[C@H](O)[C@H]3O)[C@@H](O)[C@H]2O)C(=O)N1
- alpha-Neu5Ac-(2->3)-beta-D-Gal-(1->3)-alpha-D-GalNAc-PP-Und (MNXM1132560; metacycM:CPD-23825), C80H129N2O25P2, charge -3, SMILES CC(=O)N[C@H]1[C@@H](OP(=O)([O-])OP(=O)([O-])OC/C=C(/C)CC/C=C(/C)CC/C=C(/C)CC/C=C(/C)CC/C=C(/C)CC/C=C(/C)CC/C=C(/C)CC/C=C(/C)CC/C=C(\C)CC/C=C(\C)CCC=C(C)C)O[C@H](CO)[C@H](O)[C@@H]1O[C@@H]1O[C@H](CO)[C@H](O)[C@H](O[C@@]2(C(=O)[O-])C[C@H](O)[C@@H](NC(C)=O)[C@H]([C@H](O)[C@H](O)CO)O2)[C@H]1O
EC numbers: 2.4.1

The same reaction in each source database:
- MetaCyc RXN-22073: UDP-alpha-D-galactose + alpha-Neu5Ac-(2->3)-beta-D-Gal-(1->3)-alpha-D-GalNAc-PP-Und => alpha-D-Gal-(1->4)-alpha-Neu5Ac-(2->3)-beta-D-galactosyl-(1->3)-N-acetyl-alpha-D-galactosaminyl-PP-Und + UDP + H+
